MNXR119611: L-proline--[L-prolyl-carrier protein] ligase

Reaction: L-proline + a holo-[PigG prolyl-carrier protein] + ATP = diphosphate + an L-prolyl-[PigG prolyl-carrier protein] + AMP
Mass and charge balanced.
EC numbers: 6.2.1.53 (L-proline--[L-prolyl-carrier protein] ligase)

The same reaction in each source database:
- MetaCyc RXN-15779: L-proline + a holo-[PigG prolyl-carrier protein] + ATP => an L-prolyl-[PigG prolyl-carrier protein] + AMP + diphosphate
